1,6-anhydro-N-acetylmuramate degradation in Francisella tularensis subsp. novicida (strain ATCC 15482 / CCUG 33449 / U112)

Class: Amino-sugar metabolism

Member: Anhydro-N-acetylmuramic acid kinase, gene anmK (FTN_1326), UniProt A0Q7I7, EC 2.7.1.170
  1,6-anhydro-N-acetyl-beta-muramate + ATP + H2O = N-acetyl-D-muramate 6-phosphate + ADP + H(+) [RHEA:24952]
  Evidence for the pathway: by sequence model
Member: N-acetylmuramic acid 6-phosphate etherase, gene murQ (FTN_1504), UniProt A0Q804, EC 4.2.1.126
  N-acetyl-D-muramate 6-phosphate + H2O = N-acetyl-D-glucosamine 6-phosphate + (R)-lactate [RHEA:26410]
  Function: Specifically catalyzes the cleavage of the D-lactyl ether substituent of MurNAc 6-phosphate, producing GlcNAc 6-phosphate and D-lactate. Together with AnmK, is also required for the utilization of anhydro-N-acetylmuramic acid (anhMurNAc) either imported from the medium or derived from its own cell wall murein, and thus plays a role in cell wall recycling.
  Evidence for the pathway: by sequence model
